# Heteratisine
KEGG compound C08686

Properties:
* Formula: C22H33NO5
* Exact mass: 391.2359
* Mol weight: 391.50

Cross-references:
* CAS: 3328-84-5
* PubChem: 10879
* ChEBI: 5684
* KNApSAcK: C00001642
* J-GLOBAL: J14.591B
